Oligosaccharides (cpd27724) in ModelSEED biochemistry

Synonyms: an oligosaccharide

MetaCyc Oligosaccharides

Formed in:
- Maltose <=> Glucose + Oligosaccharides (rxn17585, EC 2.4.1.24)
- H2O + Blood-Group-SubstanceA <=> Oligosaccharides (rxn17894, EC 3.2.1.102)
- H2O + KERATAN-6-SULFATE <=> Oligosaccharides (rxn17895, EC 3.2.1.103)
- H2O + Polysaccharides <=> Oligosaccharides (rxn17923, EC 3.2.1.142)
- H2O + Sialyloligosaccharides <=> Neu5Ac + Oligosaccharides (rxn17946, EC 3.2.1.18)
- H2O + Fucoidans <=> Fucoses + Oligosaccharides + a-fucose-sulfate (rxn17964, EC 3.2.1.44)
- H2O + 1-2-Beta-D-Glucans <=> Oligosaccharides (rxn17986, EC 3.2.1.71)
- H2O [inside] + ATP [inside] + Oligosaccharides [outside] => ADP [inside] + Phosphate [inside] + H+ [inside] + Oligosaccharides [inside] (rxn18480, EC 3.6.3.18)
- H2O + Blood-Group-Substance-B <=> Oligosaccharides (rxn23234, EC 3.2.1.102)
- Oligosaccharides [outside] <=> Oligosaccharides [inside] (rxn29876)